adenosine nucleotides degradation
Source: HumanCyc, through Pathway Commons. Organism: Homo sapiens.
Genes (8): ADA, NT5C1A, NT5C1B, NT5C2, NT5C3A, NT5E, PNP, XDH
Small molecules (13): 3,4,5-triethoxy-N-(1H-1,2,4-triazol-5-yl)benzamide; 7,9-dihydro-1H-purine-2,6,8(3H)-trione; 9H-xanthine; ADP(3-); GTP(4-); adenosine; adenosine 5'-monophosphate(2-); alpha-D-ribose 1-phosphate(2-); ammonium; hydrogenphosphate; hypoxanthine; inosine; pentostatin
These relations were computed from reaction records, so a cited paper may support only one of the underlying steps.

Binary relations derived from the pathway's reactions:
Each of 3,4,5-triethoxy-N-(1H-1,2,4-triazol-5-yl)benzamide, pentostatin affects ADA [PMID 6947796, 12381379].
Each of GTP(4-), ADP(3-) affects NT5C1A [PMID 8967393, 11133996].
ADA catalyses a step that precedes the step catalysed by PNP [PMID 114517, 1384322, 2104852, 3029074, 3182793, 6087295 and 7 more].
NT5C1A catalyses a step that precedes the step catalysed by ADA [PMID 6947796, 8967393, 11133996, 12381379].
Each of NT5C1B, NT5C3A, NT5E catalyses a step that precedes the step catalysed by ADA [PMID 6947796, 12381379].
NT5C2 catalyses a step that precedes the step catalysed by ADA [PMID 280136, 2159925, 6947796, 8450671, 11133996, 12381379 and 2 more]; PNP [PMID 114517, 2159925, 2737800, 2848805, 6087295, 8450671 and 8 more].
PNP catalyses a step that precedes the step catalysed by XDH [PMID 114517, 2104852, 2610112, 3029074, 6094556, 6771276 and 4 more].
adenosine is consumed under control of ADA [PMID 2166947, 2783588, 3182793, 6947796, 12381379, 15016824 and 2 more].
hypoxanthine is consumed under control of XDH [PMID 2610112, 7929072, 8670112, 17301077, 18538891, 18538892 and 1 more].
inosine is consumed under control of PNP [PMID 114517, 1384322, 2104852, 3029074, 6087295, 6771276 and 2 more].
9H-xanthine is consumed under control of XDH [PMID 6094556, 8670112, 12637268, 17301077, 23203137].
hydrogenphosphate is consumed under control of PNP [PMID 114517, 412851, 1384322, 2104852, 3029074, 6771276 and 1 more].
adenosine 5'-monophosphate(2-) is consumed under control of NT5C1A [PMID 2344353, 8967393, 10364222, 11133996, 12947102]; NT5C1B [PMID 11690631, 12750059]; NT5C2, NT5C3A; NT5E [PMID 1637327, 2129526, 3036115].
adenosine is used to produce inosine [PMID 3182793, 12381379, 15016824, 15926889, 20147294]; ammonium [PMID 3182793, 12381379, 15016824].
hypoxanthine is used to produce 9H-xanthine [PMID 1643670, 2713424, 3010873, 8248161, 8343533, 8670112 and 5 more].
inosine is used to produce alpha-D-ribose 1-phosphate(2-), hypoxanthine [PMID 2104852, 3029074, 6087295, 6771276, 9305963, 14706628].
9H-xanthine is used to produce 7,9-dihydro-1H-purine-2,6,8(3H)-trione [PMID 1643670, 8343533, 8670112, 11246119, 12632927, 12637268 and 5 more].
hydrogenphosphate is used to produce hypoxanthine [PMID 2104852, 3029074, 6771276]; alpha-D-ribose 1-phosphate(2-) [PMID 2104852, 3029074, 6771276, 7488099, 12849978, 19291308].
adenosine 5'-monophosphate(2-) is used to produce adenosine [PMID 1605627, 1637327, 2129526, 2344353, 3036115, 9145876 and 5 more].
ADA controls production of inosine [PMID 3182793, 6947796, 12381379, 15016824, 16221767]; ammonium [PMID 280136, 3182793, 6947796, 12381379, 12499231, 15016824].
NT5C1A controls production of adenosine [PMID 2344353, 8967393, 10364222, 11133996, 12947102].
NT5C1B controls production of adenosine [PMID 11690631, 12750059].
NT5C2 controls production of adenosine [PMID 11133996].
NT5C3A controls production of adenosine.
NT5E controls production of adenosine [PMID 1637327, 2129526, 3036115].
PNP controls production of hypoxanthine [PMID 114517, 2104852, 3029074, 6087295, 6771276, 9305963 and 2 more]; alpha-D-ribose 1-phosphate(2-) [PMID 114517, 412851, 2104852, 2737800, 3029074, 6087295 and 7 more].
XDH controls production of 9H-xanthine [PMID 2610112, 8670112, 17301077, 18538891, 18538892, 23203137]; 7,9-dihydro-1H-purine-2,6,8(3H)-trione [PMID 6094556, 8670112, 9091892, 12637268, 17301077, 19158351 and 2 more].
inosine reacts with hydrogenphosphate [PMID 1384322, 2104852, 3029074, 6087295, 6771276, 9305963 and 1 more].